FADS6 (Homo sapiens): relations recorded in HumanCyc
Pathway Commons derived these pairs by rule from the database's reactions. Any PMIDs belong to those reactions, and may not test the pair.

FADS6 catalyses a step that precedes the step catalysed by ELOVL7 [PMID 21959040]; SOAT1 [PMID 9020103].